Target: L3MBTL2
Organism: Homo sapiens
Identifier: Q969R5
Protein name: Lethal(3)malignant brain tumor-like protein 2

Regulation collected from pathway and interaction resources:
1. ATM (Serine-protein kinase ATM) activates L3MBTL2 [PhosphoSite, SIGNOR; PMID 29581593, 31225475]
2. RNF8 (E3 ubiquitin-protein ligase RNF8) activates L3MBTL2 [SIGNOR; PMID 31225475]
3. Phosphorylation at Ser335 by ATM [PhosphoSite]
4. Binding partners, no direction known: BEND7 [HINT, HuRI, IntAct; PMID 26871637, 32296183]; HDAC3 [IntAct, Lit-BM-17; PMID 20385135]; MAX [HINT, IntAct; PMID 25609649, 33961781]; MEAF6 [HINT, HPRD, HuRI, IntAct; PMID 33961781, 16189514, 32296183]; PAICS [HINT, IntAct; PMID 26871637, 25416956]; PHF10 [HPRD, HuRI, IntAct, SPIKE; PMID 16189514, 25416956, 32296183]; RNF2 [HINT, InnateDB; PMID 21596310, 33961781, 24457600]; STAC3 [HINT, IntAct; PMID 26871637, 25416956]; STAM2 [HPRD, HuRI, IntAct, SPIKE; PMID 16189514, 32296183, 16713569]; ZFY [HINT, HuRI, IntAct; PMID 26871637, 32296183]

Intercellular roles and location: intracellular